# Balcinrenone (JAN/USAN/INN)
KEGG drug D13184

Properties:
* Formula: C20H18FN3O5
* Exact mass: 399.1230
* Mol weight: 399.37

Efficacy:
* Aldosterone modulator

Targets:
* NR3C2 (MR)

Pathways of the targets:
* Aldosterone-regulated sodium reabsorption (hsa04960)

Classification:
* Target-based classification of drugs > Nuclear receptors > Estrogen like receptors > 3-Ketosteroid receptor > NR3C2 (MR)

Comment:
* Treatment of heart failure

Cross-references:
* CAS: 1850385-64-6
* PubChem: 519518034
